N-octanoylleucine methyl ester biosynthetic gene cluster (FunBGCs FBGC00527)

Organism: Hydnomerulius pinastri MD-312
Core enzymes: HR-PKS

Genes, in cluster order
- KU43-P450-1 (HYDPIDRAFT_97846; KIJ60837.1; 511 aa, +): cytochrome P450 monooxygenase KU43-P450-1
- KU43-HP-1 (HYDPIDRAFT_116697; KIJ60838.1; 67 aa, -): hypothetical protein KU43-HP-1
- KU43-C-MT-1 (HYDPIDRAFT_138568; KIJ60839.1; 226 aa, -): methyltransferase KU43-C-MT-1
- KU43-transporter-1 (HYDPIDRAFT_97845; KIJ60840.1; 1403 aa, +): ABC transporter KU43-transporter-1
- KU43-P450-2 (HYDPIDRAFT_97981; KIJ60841.1; 506 aa, +): cytochrome P450 monooxygenase KU43-P450-2
- KU43-HP-2 (HYDPIDRAFT_97813; KIJ60842.1; 269 aa, -): hypothetical protein KU43-HP-2
- KU43-P450-3 (HYDPIDRAFT_116705; KIJ60843.1; 460 aa, -): truncated cytochrome P450 monooxygenase KU43-P450-3
- KU43-HRPKS-TE (HYDPIDRAFT_189823; KIJ60886.1; 2652 aa, -): polyketide synthase KU43-HRPKS-TE
- KU43-indole-3-acetic-acid-amido-synthetase (HYDPIDRAFT_31893; KIJ60844.1; 591 aa, +): indole-3-acetic acid-amido synthetase KU43-indole-3-acetic-acid-amido-synthetase
- KU43-HP-3 (HYDPIDRAFT_116706; KIJ60845.1; 83 aa, +): hypothetical protein KU43-HP-3
- KU43-P450-4 (HYDPIDRAFT_31894; KIJ60846.1; 515 aa, +): cytochrome P450 monooxygenase KU43-P450-4
- KU43-C-MT-2 (HYDPIDRAFT_177260; KIJ60847.1; 226 aa, -): methyltransferase KU43-C-MT-2
- KU43-transporter-2 (HYDPIDRAFT_189826; KIJ60848.1; 1411 aa, +): ABC transporter KU43-transporter-2

References: PMID 31051070, doi:10.1021/jacs.9b01083